MetaCyc pathway: rubber degradation II

1 reaction in ModelSEED biochemistry, ordered through shared intermediates.

1. rxn43823 | unnamed reaction | O2 + cis-14-isoprene <=> (4Z,8Z,12Z,16Z,20Z)-4,8,12,16,20-pentamethyl-24-oxopentacosa-4,8,12,16,20-pentaenal + (4Z,8Z,12Z)-4,8,12-trimethyl-16-oxoheptadeca-4,8,12-trienal + (4Z,8Z,12Z,16Z,20Z,24Z)-4,8,12,16,20,24-hexamethyl-28-oxononacosa-4,8,12,16,20,24-hexaenal + (4Z,8Z,12Z,16Z)-4,8,12,16-tetramethyl-20-oxohenicosa-4,8,12,16-tetraenal | EC 1.13.11.ah

Classes: Rubber Degradation; Polymeric Compound Degradation; Degradation/Utilization/Assimilation